One subsystem of iEcolC_1368, a genome-scale metabolic model of Escherichia coli ATCC 8739: 6 reactions and 11 genes.

- L-Glutamine + H2O => L-Glutamate + Ammonium in the periplasm. Glutaminase (EC 6.3.5.2, 4.3.3.6, 6.3.5.5, 1.4.7.1, 6.3.5.4, 3.5.1.2, 6.3.4.2, 1.4.1.13, 3.5.1.38), encoded by EcolC_0757.
- ATP + L-Glutamate + Ammonium => ADP + L-Glutamine + H+ + Phosphate in the cytosol. Glutamine synthetase (EC 6.3.1.2), encoded by EcolC_4146 or EcolC_2328.
- L-Glutamine + H2O => L-Glutamate + Ammonium in the cytosol. Glutaminase (EC 6.3.5.2, 4.3.3.6, 6.3.5.5, 1.4.7.1, 6.3.5.4, 3.5.1.2, 6.3.4.2, 1.4.1.13, 3.5.1.38), encoded by EcolC_1821 or EcolC_3131 or EcolC_2134.
- L-Glutamate + H+ => 4-Aminobutanoate + CO2 in the cytosol. Glutamate Decarboxylase (EC 4.1.1.15), encoded by EcolC_0200 or EcolC_2164.
- L-Glutamate + H2O + Nicotinamide adenine dinucleotide phosphate <=> 2-Oxoglutarate + H+ + Nicotinamide adenine dinucleotide phosphate - reduced + Ammonium in the cytosol. Glutamate dehydrogenase (NADP) (EC 1.4.1.13, 1.4.1.3, 1.4.1.4), encoded by EcolC_1871.
- 2-Oxoglutarate + L-Glutamine + H+ + Nicotinamide adenine dinucleotide phosphate - reduced => 2 L-Glutamate + Nicotinamide adenine dinucleotide phosphate in the cytosol. Glutamate synthase (NADPH) (EC 1.4.1.13), encoded by EcolC_0488 and EcolC_0487.

Subsystem: Glutamate Metabolism